Telomerase regulation and telomere elongation pathway
Association of newly identified genetic variant rs2853677 of TERT with non-small cell lung cancer and leukemia in population of Jammu and Kashmir, India. Gh. Rasool Bhat, et al. BMC Cancer. 2019;19:493. PMC6533689, F2

Schematic representation of telomerase regulation and telomere elongation pathway. Molecular alteration leading to overexpression of TERT gene resulting in cell immortality and drive the cell for oncogenesis

Candidate Homo sapiens genes, from OCR of the figure and alias matching: TERC, STAT3, POLI, TERT, TEP1
